Equation: noranthrone + O2 = norsolorinic acid + H2O
Participants:
- noranthrone [norsolorinic acid anthrone(1−)]: CHEBI:77904; formula C20H19O6, charge -1; SMILES CCCCCC(=O)c1c(O)cc2c(c1O)C(=O)c1c(O)cc([O-])cc1C2
- O2 [dioxygen]: CHEBI:15379; formula O2, charge 0; SMILES O=O
- norsolorinic acid [norsolorinate(1−)]: CHEBI:71533; formula C20H17O7, charge -1; SMILES CCCCCC(=O)c1c(O)cc2c(c1O)C(=O)c1c(O)cc([O-])cc1C2=O
- H2O [water]: CHEBI:15377; formula H2O, charge 0; SMILES O
Reaction SMILES (left to right): CCCCCC(=O)C1=C(O)C2=C(C=C1O)CC1=C(C2=O)C(O)=CC([O-])=C1.O=O>>CCCCCC(=O)C1=C(O)C=C2C(=O)C3=C(C(=O)C2=C1O)C(O)=CC([O-])=C3.[H]O[H]
Status: approved, chemically balanced.

Enzymes curated in Swiss-Prot (1 proteins, 1 organisms):
- Aspergillus flavus (strain ATCC 200026 / FGSC A1120 / IAM 13836 / NRRL 3357 / JCM 12722 / SRRC 167): hypC (B8NI03; experimental; PMID:20348292)

Literature: PMID:20348292

Enzyme classification: EC 1.13.12.20, noranthrone monooxygenase
Cross-references: MetaCyc RXN-11624; KEGG R10224
Rhea entry RHEA:35191.
